Sphingoid bases and derivatives
===============================

SwissLipids class SLM:000501452.
Abbreviation: SPB derivatives
Parent class: Sphingolipids
ChEBI: CHEBI:35785
Subclasses: 1-phosphosphingoid base; Sphingoid bases; Deoxymethylsphingoid bases; Deoxysphingoid bases
Lipid structures in the class: 2